Kinetic measurements of one enzymatic reaction
Asterias rubens: CMP-N-acetylneuraminate monooxygenase (EC 1.14.18.2), cnh (Q95V11). Source: Isolation and characterization of cytidine-5'-monophosphate-N-acetylneuraminate hydroxylase from the starfish Asterias rubens (PMID 12524037).
  - forward direction; tissue gonad; activated by Fe2+; rate law Michaelis-Menten; pH 6.4, 25 °C; concentration(Ferrocytochrome b5) 1e-06 to 1e-05 M, Km(Ferrocytochrome b5) 9.4e-07 ± 4e-08 M, concentration(CMP-N-acetylneuraminate) 1e-05 M, Vmax 9.783e-10 ± 1e-11 mol s^-1 g^-1, concentration(Fe2+) 0.0005 M
  - forward direction; tissue gonad; activated by Fe2+, NaCl; rate law Michaelis-Menten; pH 6.4, 25 °C; Km(Ferrocytochrome b5) 2.86e-06 ± 6e-08 M, concentration(CMP-N-acetylneuraminate) 1e-05 M, concentration(Fe2+) 0.0005 M, concentration(Ferrocytochrome b5) 1e-06 to 1e-05 M, concentration(NaCl) 0.1 M, Vmax 2.742e-09 ± 2.167e-11 mol s^-1 g^-1
  - forward direction; tissue gonad; activated by Fe2+; rate law Michaelis-Menten; pH 6.4, 25 °C; Vmax 2.607e-09 ± 2e-11 mol s^-1 g^-1, concentration(Fe2+) 0.0005 M, Km(CMP-N-acetylneuraminate) 9.76e-06 ± 1.9e-07 M, concentration(CMP-N-acetylneuraminate) 1e-06 to 3e-05 M, concentration(Ferrocytochrome b5) 1.5e-05 M
  - forward direction; tissue gonad; activated by Fe2+, NaCl; rate law Michaelis-Menten; pH 6.4, 25 °C; concentration(NaCl) 0.1 M, concentration(Fe2+) 0.0005 M, concentration(CMP-N-acetylneuraminate) 1e-06 to 3e-05 M, concentration(Ferrocytochrome b5) 1.5e-05 M, Km(CMP-N-acetylneuraminate) 8.1e-07 ± 8e-08 M, Vmax 2.577e-09 ± 5e-12 mol s^-1 g^-1
Mus musculus: CMP-N-acetylneuraminate monooxygenase (EC 1.14.18.2), Cmah (Q61419). Source: Biosynthesis of N-glycolylneuraminic acid-containing glycoconjugates. Purification and characterization of the key enzyme of the cytidine monophospho-N-acetylneuraminic acid hydroxylation system (PMID 8132639).
  - forward direction; tissue liver; rate law Michaelis-Menten; pH 7.5, 37 °C; Km(CMP-N-acetylneuraminate) 5e-06 M, concentration(CMP-N-acetylneuraminate) 0 to 2e-05 M, concentration(unknown compound) 1.9e-05 mg/ml, concentration(Ferrocytochrome b5) 1e-06 M

Reaction: 2 H+ + O2 + 2 Ferrocytochrome b5 + CMP-N-acetylneuraminate <-> H2O + 2 Ferricytochrome b5 + CMP-N-glycoloylneuraminate (SABIO-RK)